PP2C
Organism: Homo sapiens
Source: UniProt family, family

Members (17):
1. ILKAP, PDP1, PDP2, PP2D1, PPM1A, PPM1B, PPM1D, PPM1E, PPM1F, PPM1G, PPM1H, PPM1J, PPM1K, PPM1L, PPM1M, PPM1N, PPTC7